Pathway: coenzyme A biosynthesis
Organism: Ruminiclostridium cellulolyticum (strain ATCC 35319 / DSM 5812 / JCM 6584 / H10) (Clostridium cellulolyticum)

Class: Cofactor biosynthesis

Sub-pathway: CoA from (R)-pantothenate
Step 1 of 5: Type III pantothenate kinase, gene coaX (Ccel_0136), UniProt B8I4H0, EC 2.7.1.33
  (R)-pantothenate + ATP = (R)-4'-phosphopantothenate + ADP + H(+) [RHEA:16373]
  Cofactors: NH4(+), K(+)
  Location: Cytoplasm
  Evidence for the pathway: by sequence model
Step 4 of 5: Phosphopantetheine adenylyltransferase, gene coaD (Ccel_1880), UniProt B8I385, EC 2.7.7.3
  (R)-4'-phosphopantetheine + ATP + H(+) = 3'-dephospho-CoA + diphosphate [RHEA:19801]
  Cofactors: Mg(2+)
  Location: Cytoplasm
  Function: Reversibly transfers an adenylyl group from ATP to 4'-phosphopantetheine, yielding dephospho-CoA (dPCoA) and pyrophosphate.
  Evidence for the pathway: by sequence model
